Pathway figure: Microarray analysis also indicated an increase in Wnt signaling and cell cycle regulation in women
Paper: Sex differences matter in the gut: effect on mucosal immune activation and inflammation. Sumathi Sankaran-Walters, et al. Biol Sex Differ. 2013;4:10-10. PMC3652739, Figure 4
Automatic matches of the figure's words to Homo sapiens gene names (unchecked): MYC, DHFR, PCNA

Caption: Microarray analysis also indicated an increase in Wnt signaling and cell cycle regulation in women. (A) Increased turnover of epithelial cells is associated with an increase in expression of genes in the Wnt β Catenin signaling pathway with downstream nuclear effectors such as SOX, HDAC1. (B) A compensatory increase in cell cycle regulation via the G1/S Checkpoint was also observed at the transcriptional level. (Red: Increase in expression, Green: decrease in expression).
